Glycine regulon
Burkholderia glumae BGR1, RegPrecise 3

Biological process: Glycine metabolism
Effector: Glycine
Regulator family: RF00504
Regulog: Glycine - Burkholderia
Regulator type: RNA regulatory element
Size: 5 genes in 1 operons
Method: comparative genomics reconstruction; positions are relative to the first gene's start codon

Regulated operons:
Operon gcvT-gcvH-gcvP-bglu_1g01000-sdaA
  Element: CCGGCACGCGTCGGG... at -352 (score 43.3); GAGTTCGGACTCTGG... at -216 (score 30.4)
  gcvT (bglu_1g01030): Aminomethyltransferase (glycine cleavage system T protein) (EC 2.1.2.10)
  gcvH (bglu_1g01020): Glycine cleavage system H protein
  gcvP (bglu_1g01010): Glycine dehydrogenase [decarboxylating] (glycine cleavage system P protein) (EC 1.4.4.2)
  bglu_1g01000: hypothetical protein
  sdaA (bglu_1g00990): L-serine dehydratase (EC 4.3.1.17)
